Regulatory module: Module M47: transcription, DNA-templated
Species: Escherichia coli str. K-12 substr. MG1655
Database: Abasy Atlas
Enriched processes: transcription, DNA-templated (GO:0006351, q = 1.4e-02); translational termination (GO:0006415, q = 3.9e-02); transcription antitermination (GO:0031564, q = 4.8e-02); single-species biofilm formation (GO:0044010, q = 2.1e-03); negative regulation of DNA-templated transcription, termination (GO:0060567, q = 2.8e-02); negative regulation of DNA-templated transcription, initiation (GO:2000143, q = 2.8e-02)
Method: natural decomposition of the regulatory network into locally independent modules

Genes:
- DinJ-YafQ
- cspE: transcription antiterminator and regulator of RNA stability
- dinJ: DinJ antitoxin of YafQ-DinJ toxin-antitoxin system and DNA-binding transcriptional repressor
- yafQ: toxin of the YafQ-DinJ toxin-antitoxin system
